Glycolysis in Cryptococcus deneoformans (strain B-3501A) (Cryptococcus neoformans var. neoformans serotype D)

Class: Carbohydrate degradation

Sub-pathway: pyruvate from D-glyceraldehyde 3-phosphate
Step 1 of 5: Glyceraldehyde-3-phosphate dehydrogenase, gene GPD (CNBF1640), UniProt P0CN75, EC 1.2.1.12
  D-glyceraldehyde 3-phosphate + phosphate + NAD(+) = (2R)-3-phospho-glyceroyl phosphate + NADH + H(+) [RHEA:10300]
  Location: Cytoplasm
